MNXR156845: Heptanoate exchange

Reaction: Heptanoate [side 1] = Heptanoate [side 2]
Mass and charge balanced. Transport between compartments.

The same reaction in each source database:
- BiGG EX_hpta_e (Heptanoate exchange): Heptanoate [model boundary] = Heptanoate [extracellular]
- BiGG HPAtexi (Heptanoate transport via diffusion extracellular to periplasm): Heptanoate [periplasm] = Heptanoate [extracellular]
